Pathway figure: Canonical Wnt/Beta-catenin pathway
Paper: Differentiation of Human Cardiac Atrial Appendage Stem Cells into Adult Cardiomyocytes: A Role for the Wnt Pathway?. Leen Willems, et al. Int J Mol Sci. 2020 Jun;21(11):3931. PMC7312541, F1
Possible Homo sapiens genes, matched automatically to the figure's text: LRP6, LRP5, GSK3B, APC, CTNNB1

Caption: Overview of the canonical Wnt/β-catenin pathway. In the absence of Wnt, β-catenin is phosphorylated by the destruction complex consisting of Axin, adenomatous polyposis coli (APC), and glycogen synthase kinase (GSK)-3β, which leads to its degradation. In the presence of Wnt, this ligand interacts with its receptor complex consisting of low-density lipoprotein receptor-related protein 5/6 (LRP5/6) and Frizzled (FZD). This results in the activation of Disheveled (DSH) and subsequent inactivation of GSK-3β. As a result, β-catenin accumulates in the cytosol and translocates to the nucleus where it activates transcription of specific target genes through interaction with the T-cell factor/lymphoid enhancer factor (TCF/LEF) transcription factors. CHIR99021 is a selective inhibitor of GSK-3β and, therefore, increases the cytosolic levels of β-catenin, which allows nuclear translocation of active β-catenin. C59 and IWP2 are both inhibitors for Wnt production and secretion, while XAV939 and IWR1-endo inhibit Wnt signaling via stabilization of the APC/Axin/GSK-3β destruction complex of β-catenin.
